Relations of Homo sapiens TINF2 in PhosphoSitePlus, through Pathway Commons

TINF2 has its phosphorylation controlled by CSNK2A1 [PMID 21712546, 21983960, 27251275, 29581185]; RPS6KA3 [PMID 18669648, 19276368, 20068231, 21406692, 21712546, 21983960 and 9 more].